Pathway figure: Rhein alleviates renal interstitial fibrosis by inhibiting Smad3 phosphorylation in TGFB/Smad signalling pathway
Paper: Rhein alleviates renal interstitial fibrosis by inhibiting Smad3 phosphorylation in TGF-β/Smad signalling pathway. Xiaoli Zheng, et al. Chin Herb Med. 2025 Oct;17(4). PMC12702442, F7
Possible Homo sapiens genes, matched automatically to the figure's text: SMAD2, SMAD3, SMAD4, SMAD7, TF

Caption: Molecular mechanism of rhein attenuating renal interstitial fibrosis through TGF-β/Smad signaling pathway
